BioModels MODEL1201070000: Gall1999_CalciumBursting_BetaCellModel_A

Publication: PMID 10388739

This a model from the article:
Effect of Na/Ca exchange on plateau fraction and [Ca]i in models for bursting in pancreatic beta-cells.
Gall D, Susa I. Biophys J. 1999 Jul;77(1):45-53. 10388739 ,
Abstract:
In the presence of an insulinotropic glucose concentration, beta-cells, in intact pancreatic islets, exhibit periodic bursting electrical activity consisting of an alternation of active and silent phases. The fraction of time spent in the active phase over a period is called the plateau fraction and is correlated with the rate of insulin release. However, the mechanisms that regulate the plateau fraction remain unclear. In this paper we investigate the possible role of the plasma membrane Na+/Ca2+ exchange of the beta-cell in controlling the plateau fraction. We have extended different single-cell models to incorporate this Ca2+-activated electrogenic Ca2+ transporter. We find that the Na+/Ca2+ exchange can provide a physiological mechanism to increase the plateau fraction as the glucose concentration is raised. In addition, we show theoretically that the Na+/Ca2+ exchanger is a key regulator of the cytoplasmic calcium concentration in clusters of heterogeneous cells with gap-junctional electrical coupling.
This model was taken from the CellML repository and automatically converted to SBML.
The original model was: Gall and Susa(1999)_Model A
The original CellML model was created by:
Catherine Lloyd
The University of Auckland
The Bioengineering Institute


Rules and equations
- d(V_membrane)/dt = (-(i_K + i_Ca + i_K_Ca + i_Na_Ca)) / Cm
- d(n)/dt = lamda * (n_infinity - n) / tau_n
- d(Ca_i)/dt = f * ((-alpha) * (i_Ca - 2 * i_Na_Ca) - k_Ca * Ca_i)
- i_K = g_K * n * (V_membrane - V_K)
- n_infinity = 1 / (1 + exp((V_n - V_rapidly_activating_K_current_n_gate) / S_n))
- tau_n = c / (exp((V_rapidly_activating_K_current_n_gate - V_) / a) + exp((V_ - V_rapidly_activating_K_current_n_gate) / b))
- i_Ca = g_Ca * m_infinity * h * (V_membrane - V_Ca)
- m_infinity = 1 / (1 + exp((V_m - V_calcium_current_m_gate) / S_m))
- h = 1 / (1 + exp((V_h - V_calcium_current_h_gate) / S_h))
- i_K_Ca = g_K_Ca * Ca_i / (K_d + Ca_i) * (V_membrane - V_K)
- i_Na_Ca = g_Na_Ca * Ca_i^nH / (K_1_2^nH + Ca_i^nH) * (V_membrane - V_Na_Ca)
- V_Na_Ca = RT_F * 3 * ln(Na_o / Na_i - ln(Ca_o / Ca_i))

Parameters
time_environment (time); V_membrane (V) = -76; Cm = 5310; V_K = -75; g_K = 2500; n = 0.1; lamda = 1.6; V_n = -15; S_n = 5.6; a = 65; b = 20; c = 6
V_ = -75; V_rapidly_activating_K_current_n_gate (V); time_rapidly_activating_K_current_n_gate (time); V_Ca = 110; g_Ca = 1400; V_m = 4; S_m = 14; V_calcium_current_m_gate (V); time_calcium_current_m_gate (time); V_h = -10; S_h = -10; V_calcium_current_h_gate (V)
time_calcium_current_h_gate (time); g_K_Ca = 30000; K_d = 100; g_Na_Ca = 234; K_1_2 = 1.5; RT_F = 26.54; nH = 5; Ca_i = 0.52; Ca_o = 2600; Na_i = 10; Na_o = 140; f = 0.001
k_Ca = 0.03; alpha = 4.5055e-06